Pierce1 (MGI:MGI:1916577)
GO-CAM causal activity model. Organism: Mus musculus.

Annotated activities:
- Pierce1 acts causally upstream of or within regulation of gene expression (occurs in node; input Cer1) [PMID 27305836]
- Pierce1 acts causally upstream of or within determination of left/right symmetry [PMID 27305836]
- Pierce1 acts causally upstream of or within regulation of gene expression (input Apaf1) [PMID 21159655]
- Pierce1 acts causally upstream of or within regulation of gene expression (input Cdkn1a) [PMID 21159655]
- Pierce1 has no recorded molecular function [GO_REF:0000015]
- Pierce1 acts causally upstream of or within DNA damage response [PMID 21159655]
- Pierce1 acts causally upstream of or within regulation of gene expression (input Mdm2) [PMID 21159655]
- Pierce1 acts causally upstream of or within regulation of gene expression (input Ei24) [PMID 21159655]
- Pierce1 acts causally upstream of or within regulation of gene expression (input Pten) [PMID 21159655]
- Pierce1 acts causally upstream of or within cellular response to UV-C [PMID 21159655]
Other statements:
- Pierce1 (located in nucleus) [PMID 27305836]